Pathway figure: Glucocorticoid Receptor-Dependent Gene Regulatory Networks
Paper: Glucocorticoid Receptor-Dependent Gene Regulatory Networks. Phillip Phuc Le, et al. PLoS Genet. 2005 Aug;1(2):e16. PMC1186734, F6
Automatic matches of the figure's words to Homo sapiens gene names (unchecked): EIF4G1, CKS1B, MKNK2, BRD2, NR1H3, CASP3, YWHAE, FNTA, NFKBIB, E2F4, PPARGC1A, ABCA1, MAPK1, ADM, RELA, PPARG, STAT1, DBI, NCOA1, E2F1, ONECUT1, JUN, GAS1, PCK1, MYC, TNF, SMARCA4, LCAT, YY1, MMP7, B2M, HOXA5, ETS2, HNF4A, TXN, HSPA4, NR3C1, IGFBP1, APOA2, HLA-G, SERPINA1, PSMB8, NRIP1, HLA-C, HLA-B, MMP11, NCOA2, HMGCS2, PPARA, PSMA6, STUB1, PSMA3
Automatic matches of the figure's words to Mus musculus gene names (unchecked): Eif4g1, Cks1b, Mknk2, Brd2, Nr1h3, Casp3, Ywhae, Fnta, Nfkbib, Bel, E2f4, Ppargc1a, Abca1, Mapk1, Adm, Rela, Pparg, Stat1, Dbi, Ncoa1, E2f1, Onecut1, Jun, Gas1, Pck1, Myc, Tnf, Smarca4, Lcat, Yy1, Mmp7, B2m, Hoxa5, Ets2, Hnf4a, Hspa4, Nr3c1, Igfbp1, Apoa2, Psmb8, Nrip1, Mmp11, Ncoa2, Hmgcs2, Ppara, Psma6, Stub1, Psma3

Caption: Pathway analysis was seeded with the 53 differentially expressed and GR-bound genes, plus the GR itself, as described in . Genes in colored, bold text were in the seed set, while all others were brought into the network by the pathway analysis program based on their known relationships to the genes in the seed set. Color indicates induction (red) or repression (green) of expression.
